Pathway figure: Schematic model of autophagic regulation
Paper: Autophagy in Health and Disease: A Double-Edged Sword. Takahiro Shintani, et al. Science. ;306(5698):990-995. PMC1705980, F2
Candidate Homo sapiens genes, from OCR of the figure and alias matching: PDK1, PTEN, MTOR

Caption: Schematic model of autophagic regulation. Stimulation of the class I PtdIns 3-kinase at the plasma membrane through the insulin receptor results in the generation of PtdIns(3,4)P2 and PtdIns(3,4,5)P3 (dark pink circles). These phosphoinositides allow binding and activation of Akt/PKB and its activator PDK-1. Along with amino acids, Akt/PKB activates mTor (additional components in this pathway are not depicted). Subsequent phosphorylation of a downstream effector, possibly analogous to Atg1 or other ATG gene products as demonstrated in yeast, inhibits autophagy. PTEN dephosphorylates 3′ phosphoinositides and antagonizes the action of class I PtdIns 3-kinase. A class III PtdIns 3-kinase complex, which includes Beclin 1/Atg6, generates PtdIns(3)P (purple circles) to control the membrane dynamics that are associated with autophagosome formation. Rapamycin inhibits mTor, while wortmannin and 3-methyladenine inhibit the class III PtdIns 3-kinase; the effect is to induce or inhibit autophagy, respectively. Autophagy is also regulated through heterotrimeric G proteins and other kinases and phosphatases that are not depicted.
